Relations of Homo sapiens FOXN2 in PhosphoSitePlus, through Pathway Commons

FOXN2 has its phosphorylation controlled by RPS6KA3 [PMID 29396548].